Pathway figure: Cell–cell communication and cyclic AMP coordinates oocyte meiotic maturation in worms and mammals
Paper: Signaling-Mediated Regulation of Meiotic Prophase I and Transition During Oogenesis. Swathi Arur. Results Probl Cell Differ. ;59:101-123. PMC5436704, F3
Text mining of the figure suggests these Homo sapiens genes: VAV1, DAB1, PDE3A

Caption: Cell–cell communication and cyclic AMP coordinates oocyte meiotic maturation in worms and mammals. (a) In C. elegans, in the absence of the sperm signal, the Gαo/i pathway in somatic sheath cells surrounding the oocyte (pink) leads to the inactivation of adenylate cyclase 4 (ACY-4) and protein kinase A (PKA). This inhibition blocks MAP kinase (MAPK) activation and oocyte meiotic maturation. Additionally, the VAB-1/Ephrin Receptor in the oocyte also inhibits MAPK and oocyte maturation. Presence of the major sperm protein (MSP) antagonizes both the somatic Gαo/i and oocyte VAB-1 signaling pathways and activates Gαs pathway in the somatic sheath cells resulting in MAPK activation and meiotic maturation. (Adapted from reprinted with express permission from David Greenstein and Current Biology.) (b) Cyclic AMP in the oocyte inhibits meiotic maturation in mammals. cGMP produced by the cumulus somatic cells enters the oocyte via the gap junctions (via currently unknown mechanisms) to inhibit PDE3A. PDE3A hydrolyses cAMP. Binding of luteinizing hormone (LH) to its G protein-coupled receptor (GPCR) (blue) activates the cAMp pathway and enables meiotic maturation via promoting GVBD
